A proposed signaling pathway involved in Taurine against H2O2-induced oxidative damage
Cytoprotective Effect of Taurine against Hydrogen Peroxide-Induced Oxidative Stress in UMR-106 Cells through the Wnt/β-Catenin Signaling Pathway. Jing Lou, et al. Biomol Ther (Seoul). 2018 Nov;26(6):584-590. PMC6254645, F5

A proposed signaling pathway involved in Taurine against H2O2-induced oxidative damage. Schematic diagram shows that aurine activates Nrf2, induces expression of antioxidant enzymes (NQO1, HO1, and GCLC), and reduces H2O2-induced cell death by activating ERK and the Wnt/β-catenin pathway in osteoblast cells. In addition, partial reduction of ERK, antioxidants, and ALP activity by a Wnt/β-catenin inhibitor suggest the involvement of other signaling molecules and pathways.

Automatic matches of the figure's words to Homo sapiens gene names (unchecked): MAPK3, MAPK1, CTNNB1, GCLC, HMOX1
